Causal activity model. Organism: Mus musculus.

1. tryptophan-tRNA ligase activity, enabled by Wars1 [direct assay: PMID 19941862]
   part of: tRNA aminoacylation for protein translation [PMID 19941862]

Gene products: Wars1

Model: Wars1 (MGI:MGI:104630)